Pathway figure: Coexistence of the classical and alternative p38 activation pathways is necessary to maintain a balance between pro-inflammatory and anti-inflammatory responses
Paper: Cellular and molecular signaling towards T cell immunological self-tolerance. Fortunata Carbone, et al. J Biol Chem. 2024 Apr;300(4). PMC10981134, F3
Text mining of the figure suggests these Homo sapiens genes: CRK, MAPK14, MAPK1, AIMP2, GRAP2, AHSA1, POLDIP2, MAPK11, MAPK12, MAPK13, TRBV20OR9-2, TRA, TRB, TRD, TRG, CD247, CD3D, CD3E, CD3G, ZC3HAV1, LAT, ORC3, SPNS1, GRB2, XYLT2, SOS1, SOS2, MAPK3, MAPK8, MAPK9, MAPK10, NELFCD

Caption: The coexistence of the classical and alternative p38 activation pathways is necessary to maintain a balance between pro-inflammatory and anti-inflammatory responses. TCR stimulation activates two distinct p38 signaling pathways: the ‘classical’ pathway involving ZAP-70 kinase, LAT signalosome assembly, SOS recruitment, and activation of MAPK cascades, and the ‘alternative’ pathway, in which p38 is directly activated by ZAP-70. Indeed, TCR-induced ZAP-70 activation mediates p38 phosphorylation at Tyr323, inducing its auto-activation. Activation of p38 through the ZAP-70–dependent alternative pathway lowers the activation threshold for the classical pathway, leading to full p38 activation. Inhibition of the classical p38 pathway by SOS deletion leads to a reduction in Treg cell differentiation, whereas the alternative pathway is required to maintain pro-inflammatory T helper functions, thus suggesting that both pathways work in concert to balance pro- and anti-inflammatory T cell responses. TCR, T cell receptor; Treg, regulatory T cell
